Reduction: reactions of human microbiome metabolites

Source: MiMeDB, the Microbial Metabolites Database

Reactions (main precursor => main product):
Nitrate => Nitrite; enzyme: Respiratory nitrate reductase 1 alpha chain; found in 1 microbe, among them Escherichia coli; source PathBank
Nitrite => Ammonia; enzyme: Nitrite reductase (NADH) large subunit; found in 1 microbe, among them Escherichia coli; source PathBank
Hydrogen Ion => NADP; enzyme: 3-oxoacyl-[acyl-carrier-protein] reductase FabG; found in 1 microbe, among them Escherichia coli; source PathBank
NADP => Hydrogen Ion; enzyme: Enoyl-[acyl-carrier-protein] reductase [NADH] FabI; found in 1 microbe, among them Escherichia coli; source PathBank
Hydrogen Ion => NADP; enzyme: Enoyl-[acyl-carrier-protein] reductase [NADH] FabI; found in 1 microbe, among them Escherichia coli; source PathBank
(2S,4S)-4-Hydroxy-2,3,4,5-tetrahydrodipicolinate => (S)-2,3,4,5-tetrahydrodipicolinate; enzyme: 4-hydroxy-tetrahydrodipicolinate reductase; found in 1 microbe, among them Escherichia coli; source PathBank
Dihydrofolic acid => Folic acid; enzyme: Dihydrofolate reductase; found in 1 microbe, among them Escherichia coli; source PathBank
Dihydrofolic acid => Tetrahydrofolic acid; enzyme: Dihydrofolate reductase; found in 1 microbe, among them Escherichia coli; source PathBank
5,10-Methylene-THF => 5-Methyltetrahydrofolic acid; enzyme: 5,10-methylenetetrahydrofolate reductase; found in 1 microbe, among them Escherichia coli; source PathBank
N-Acetyl-L-glutamyl 5-phosphate => N-Acetyl-L-glutamate 5-semialdehyde; enzyme: N-acetyl-gamma-glutamyl-phosphate reductase; found in 1 microbe, among them Escherichia coli; source PathBank
2,3-Diketo-L-gulonate => 3-Dehydro-L-gulonate; enzyme: 2,3-diketo-L-gulonate reductase; found in 1 microbe, among them Escherichia coli; source PathBank
L-Glutamic acid 5-phosphate => L-Glutamic-gamma-semialdehyde; enzyme: Gamma-glutamyl phosphate reductase; found in 1 microbe, among them Escherichia coli; source PathBank
1-Pyrroline-5-carboxylic acid => L-Proline; enzyme: Pyrroline-5-carboxylate reductase; found in 1 microbe, among them Escherichia coli; source PathBank
Tartronate semialdehyde => Glyceric acid; enzyme: 2-hydroxy-3-oxopropionate reductase; found in 1 microbe, among them Escherichia coli; source PathBank
Hydrogen Ion => NAD; enzyme: Enoyl-[acyl-carrier-protein] reductase [NADH] FabI; found in 1 microbe, among them Escherichia coli; source PathBank
Sulfite => Hydrogen sulfide; enzyme: Sulfite reductase [NADPH] hemoprotein beta-component; found in 1 microbe, among them Escherichia coli; source PathBank
Phosphoadenosine phosphosulfate => Adenosine 3',5'-diphosphate; enzyme: Phosphoadenosine 5'-phosphosulfate reductase; found in 1 microbe, among them Escherichia coli; source PathBank
Lactaldehyde => (S)-Propane-1,2-diol; enzyme: Lactaldehyde reductase; found in 1 microbe, among them Escherichia coli; source PathBank
Oxidized glutathione => Glutathione; enzyme: Glutathione reductase; found in 1 microbe, among them Escherichia coli; source PathBank
UDP-N-acetyl-α-D-glucosamine-enolpyruvate => UDP-N-acetyl-α-D-muramate; enzyme: UDP-N-acetylenolpyruvoylglucosamine reductase; found in 1 microbe, among them Escherichia coli; source PathBank
7,8-dihydrofolate monoglutamate => Tetrahydrofolic acid; enzyme: Dihydrofolate reductase; found in 1 microbe, among them Escherichia coli; source PathBank
Guanosine triphosphate => dGTP; enzyme: Anaerobic ribonucleoside-triphosphate reductase; found in 1 microbe, among them Escherichia coli; source PathBank
Guanosine diphosphate => Water; enzyme: Anaerobic ribonucleoside-triphosphate reductase; found in 1 microbe, among them Escherichia coli; source PathBank
Guanosine diphosphate => Water; enzyme: Ribonucleoside-diphosphate reductase 2 subunit beta; found in 1 microbe, among them Escherichia coli; source PathBank
Adenosine triphosphate => dATP; enzyme: Anaerobic ribonucleoside-triphosphate reductase; found in 1 microbe, among them Escherichia coli; source PathBank
Adenosine diphosphate => Water; enzyme: Anaerobic ribonucleoside-triphosphate reductase; found in 1 microbe, among them Escherichia coli; source PathBank
Adenosine diphosphate => Water; enzyme: Ribonucleoside-diphosphate reductase 2 subunit beta; found in 1 microbe, among them Escherichia coli; source PathBank
NADPH => (S)-4-Amino-5-oxopentanoate; enzyme: Glutamyl-tRNA reductase; found in 1 microbe, among them Escherichia coli; source PathBank
CDP => dCDP; enzyme: Ribonucleoside-diphosphate reductase 1 subunit alpha; found in 1 microbe, among them Escherichia coli; source PathBank
Uridine 5'-diphosphate => dUDP; enzyme: Anaerobic ribonucleoside-triphosphate reductase; found in 1 microbe, among them Escherichia coli; source PathBank
Cytidine triphosphate => dCTP; enzyme: Anaerobic ribonucleoside-triphosphate reductase; found in 1 microbe, among them Escherichia coli; source PathBank
Uridine triphosphate => Deoxyuridine triphosphate; enzyme: Anaerobic ribonucleoside-triphosphate reductase; found in 1 microbe, among them Escherichia coli; source PathBank
CDP => dCDP; enzyme: Ribonucleoside-diphosphate reductase 2 subunit beta; found in 1 microbe, among them Escherichia coli; source PathBank
1-Hydroxy-2-methyl-2-(E)-butenyl 4-diphosphate => Isopentenyl pyrophosphate; enzyme: 4-hydroxy-3-methylbut-2-enyl diphosphate reductase; found in 1 microbe, among them Escherichia coli; source PathBank
1-Hydroxy-2-methyl-2-(E)-butenyl 4-diphosphate => Dimethylallylpyrophosphate; enzyme: 4-hydroxy-3-methylbut-2-enyl diphosphate reductase; found in 1 microbe, among them Escherichia coli; source PathBank
Folic acid => Tetrahydrofolic acid; enzyme: Dihydrofolate reductase; found in 1 microbe, among them Escherichia coli; source PathBank
7-Cyano-7-carbaguanine => 7-Aminomethyl-7-carbaguanine; enzyme: NADPH-dependent 7-cyano-7-deazaguanine reductase; found in 1 microbe, among them Escherichia coli; source PathBank
7-Cyano-7-carbaguanine => Queuine; enzyme: NADPH-dependent 7-cyano-7-deazaguanine reductase; found in 1 microbe, among them Escherichia coli; source PathBank
Selenate => Selenite; enzyme: Respiratory nitrate reductase 1 alpha chain; found in 1 microbe, among them Escherichia coli; source PathBank
curcumin => Dihydrocurcumin; enzyme: NADPH-dependent curcumin reductase; found in 1 microbe, among them Escherichia coli; source PathBank
Dihydrocurcumin => Tetrahydrocurcumin; enzyme: NADPH-dependent curcumin reductase; found in 1 microbe, among them Escherichia coli; source PathBank
2,5-Diketo-D-gluconate => 5-Keto-D-gluconate; enzyme: Glyoxylate/hydroxypyruvate reductase B; found in 1 microbe, among them Escherichia coli; source PathBank
2,5-Diketo-D-gluconate => 2-Dehydro-D-gluconate; enzyme: 2,5-diketo-D-gluconic acid reductase B; found in 1 microbe, among them Escherichia coli; source PathBank
2-Dehydro-D-gluconate => L-Idonic acid; enzyme: Glyoxylate/hydroxypyruvate reductase B; found in 1 microbe, among them Escherichia coli; source PathBank
5-Keto-D-gluconate => Gluconic acid; enzyme: 5-keto-D-gluconate 5-reductase; found in 1 microbe, among them Escherichia coli; source PathBank
2-Dehydro-D-gluconate => Gluconic acid; enzyme: 2,3-diketo-L-gulonate reductase; found in 1 microbe, among them Escherichia coli; source PathBank
Trimethylamine N-oxide => Trimethylamine; enzyme: Trimethylamine-N-oxide reductase 1; found in 1 microbe, among them Escherichia coli; source PathBank
3-Aminoacrylate => 2-Aminoacrylic acid; enzyme: Putative aminoacrylate peracid reductase RutC; found in 1 microbe, among them Escherichia coli; source PathBank
trans-Delta2, cis-delta4-decadienoyl-CoA => (2E)-Decenoyl-CoA; enzyme: 2,4-dienoyl-CoA reductase [(2E)-enoyl-CoA-producing]; found in 1 microbe, among them Escherichia coli; source PathBank
Riboflavin => Reduced riboflavin; enzyme: NAD(P)H-flavin reductase; found in 2 microbes, among them Escherichia coli; source PathBank
Crotonobetainyl-CoA => gamma-Butyrobetainyl-CoA; enzyme: Crotonobetainyl-CoA reductase; found in 1 microbe, among them Escherichia coli; source PathBank
Dihydromethysticin => Tetrahydromonapterin; enzyme: Dihydromonapterin reductase; found in 1 microbe, among them Escherichia coli; source PathBank
dTDP-4-dehydro-beta-L-rhamnose => Deoxythymidine diphosphate-L-rhamnose; enzyme: dTDP-4-dehydrorhamnose reductase; found in 1 microbe, among them Escherichia coli; source PathBank